Reaction: L-gamma-Glutamyl-L-allo-threonine (MNXM168117) + ADP (MNXM40333) + phosphate (MNXM9) = L-allo-threonine (MNXM2125) + ATP (MNXM3) + L-glutamate (MNXM741173)
Not balanced or not checked.

The same reaction in each source database:
- SABIO-RK: ATP + L-Glutamate + L-allo-Threonine = ADP + Phosphate + L-gamma-Glutamyl-L-allo-threonine

Names: glutamate--cysteine ligase
EC numbers: 6.3.2.2 (glutamate--cysteine ligase)
Source identifiers: SABIO-RK 7204
MetaNetX MNXR133278
